bis((2-oxindol-3-ylimino)-2-(2-aminoethyl)pyridine-N,N')copper(II)
organism not stated, Comparative Toxicogenomics Database, MeSH C542674

Interactions in context:
- LGALS3 protein promotes the reaction [bis((2-oxindol-3-ylimino)-2-(2-aminoethyl)pyridine-N,N')copper(II) results in increased abundance of Reactive Oxygen Species] (PMID 23994248)
- LGALS3 protein results in increased susceptibility to bis((2-oxindol-3-ylimino)-2-(2-aminoethyl)pyridine-N,N')copper(II) (PMID 23994248)
